Sbno2 (MGI:MGI:2448490)
GO-CAM causal activity model. Organism: Mus musculus.

Annotated activities:
- Sbno2 acts causally upstream of or within osteoclast differentiation [mutant phenotype: PMID 23980096]
- Sbno2 acts causally upstream of or within positive regulation of transcription by RNA polymerase II [mutant phenotype: PMID 23980096]
- Sbno2 acts causally upstream of or within osteoclast fusion [mutant phenotype: PMID 23980096]
- Sbno2 acts causally upstream of or within bone mineralization [mutant phenotype: PMID 23980096]
- Sbno2 acts causally upstream of or within multinuclear osteoclast differentiation [mutant phenotype: PMID 23980096]
- Sbno2 acts causally upstream of or within bone trabecula morphogenesis [mutant phenotype: PMID 23980096]
- Sbno2 has protein binding; input Tal1 [physical interaction: PMID 23980096]